A compound

## Properties
* Formula: C4H7Cl
* Exact mass: 90.0236
* Mol weight: 90.55

This compound is 3-Chloro-2-methylpropene.
KEGG compound C19363

## Cross-references
* CAS: 563-47-3
* PubChem: 124490035
